Cellular tumor antigen p53 (TP53, UniProt P04637)

Organism: Homo sapiens

Function:
Acts as a tumor suppressor in many tumor types; induces growth arrest or apoptosis depending on the physiological circumstances and cell type. Involved in cell cycle regulation as a trans-activator that acts to negatively regulate cell division by controlling a set of genes required for this process. One of the activated genes is an inhibitor of cyclin-dependent kinases. Apoptosis induction seems to be mediated either by stimulation of BAX and FAS antigen expression, or by repression of Bcl-2 expression. In cooperation with mitochondrial PPIF is involved in activating oxidative stress-induced necrosis; the function is largely independent of transcription. Induces the transcription of long intergenic non-coding RNA p21 (lincRNA-p21) and lincRNA-Mkln1. LincRNA-p21 participates in TP53-dependent transcriptional repression leading to apoptosis and seem to have to effect on cell-cycle regulation. Implicated in Notch signaling cross-over. Prevents CDK7 kinase activity when associated to CAK complex in response to DNA damage, thus stopping cell cycle progression. Isoform 2 enhances the transactivation activity of isoform 1 from some but not all TP53-inducible promoters. Isoform 4 suppresses transactivation activity and impairs growth suppression mediated by isoform 1. Isoform 7 inhibits isoform 1-mediated apoptosis. Regulates the circadian clock by repressing CLOCK-ARNTL/BMAL1-mediated transcriptional activation of PER2 (PubMed:24051492).

Regulation:
E3 ubiquitin-protein ligase Mdm2 inhibits (-) Cellular tumor antigen p53
Cellular tumor antigen p53 activates (+) Protein BTG2
NAD-dependent protein deacetylase sirtuin-1 inhibits (-) Cellular tumor antigen p53
Cellular tumor antigen p53 activates (+) Apoptosis-inducing factor 2